A lipid-related gene of Macaca mulatta (LIPID MAPS Proteome Database).

EC Number: 5.3.99.4
Catalytic Activity: (5Z,13E)-(15S)-9-alpha,11-alpha-epidioxy-15- hydroxyprosta-5,13-dienoate = (5Z,13E)-(15S)-6,9-alpha-epoxy-11- alpha,15-dihydroxyprosta-5,13-dienoate.
Cofactor: Note=Heme group. ;
Function: Catalyzes the isomerization of prostaglandin H2 to prostacyclin (= prostaglandin I2).
Similarity: Belongs to the cytochrome P450 family.
Subcellular Location: Endoplasmic reticulum membrane
KEGG pathways: Arachidonic acid metabolism; Metabolic pathways
GO function: heme binding (IBA); iron ion binding (IEA); monooxygenase activity (IEA); oxidoreductase activity, acting on paired donors, with incorporation or reduction of molecular oxygen (IEA); prostaglandin-I synthase activity (ISS)
GO process: apoptotic signaling pathway (IEA); cellular response to hypoxia (ISS); cellular response to interleukin-1 (ISS); cellular response to interleukin-6 (ISS); negative regulation of NF-kappaB transcription factor activity (ISS); negative regulation of inflammatory response (ISS); negative regulation of nitric oxide biosynthetic process (ISS); positive regulation of angiogenesis (ISS); positive regulation of execution phase of apoptosis (ISS); positive regulation of peroxisome proliferator activated receptor signaling pathway (ISS); prostaglandin biosynthetic process (ISS); regulation of apoptotic process (IBA)
GO component: caveola (ISS); endoplasmic reticulum (ISS); endoplasmic reticulum membrane (IEA); extracellular space (ISS); nucleus (ISS)
Domains: Cytochrome P450; Cytochrome P450, E-class, group IV; Cytochrome P450, cholesterol 7-alpha-monooxygenase-type; Prostacyclin synthase

This is PTGIS, prostaglandin I2 (prostacyclin) synthase (Macaca mulatta).